Organism: Homo sapiens
Location: Membrane; Multi-pass membrane protein
General function: Involved in ion channel activity
Specific function: Nonselective, voltage-independent cation channel mediating sodium and calcium ion influx in response to oxidative stress. Extracellular calcium passes through the channel and acts from the intracellular side as a positive regulator in channel activation. Activated by ADP-ribose, nicotinamide adenine dinucleotide (NAD(+)), reactive nitrogen species and arachidonic acid. Inactivated by intracellular ATP. Confers susceptibility to cell death following oxidative stress. Isoform 2 does not seem to be regulated by ADPR. Has ADP-ribose pyrophosphatase activity.
Domains: Ion_trans (PF00520)

Associated metabolites
Calcium; NAD; Sodium; Adenosine diphosphate ribose; Water; Adenosine monophosphate; D-Ribose 5-phosphate

Gene Ontology
Biological process: sodium ion transmembrane transport; response to hydroperoxide
Cellular component: integral to plasma membrane
Component: cell part; membrane
Function: ion channel activity; ion transmembrane transporter activity; substrate-specific transmembrane transporter activity; transmembrane transporter activity; catalytic activity; hydrolase activity; transporter activity
Molecular function: manganese ion transmembrane transporter activity; calcium channel activity; ADP-ribose diphosphatase activity; sodium channel activity
Process: establishment of localization; transport; transmembrane transport; ion transport

References
PMID 19608861, PMID 10830953, PMID 11385575, PMID 9806837, PMID 11960981, PMID 12594222, PMID 15708008, PMID 11509734, PMID 11804595

Protein: Transient receptor potential cation channel subfamily M member 2 (gene TRPM2, UniProt O94759, HMDBP01995, locus 21q22.3); also called Estrogen-responsive element-associated gene 1 protein, LTrpC-2, LTrpC2, Long transient receptor potential channel 2, Transient receptor potential channel 7, TrpC7